SynGO synapse annotation of Sigmar1
GO-CAM causal activity model. Organism: Mus musculus.
Rationale: Figure 4: EM of peroxidase labeling for sigma-1 receptor (SIGMAR1) showed localization at the postsynapse (near but not at the membrane) adjacent to large cholinergic presynaptic terminals.. Experimental description: M&M: "For preembedding immunoelectron microscopy vibrotome slices 60 um thick of spinal cord from perfused mice were treated with 0.1% NaBH4 for 10 min, washed in PBS and permeabilized with 0.3% saponin." "Oprs1 mutant (+/-) OprsGt(IRESBetageo)33Lex litters on a C57BL/6J × 129s/SvEv mixed background were purchased from the Mutant Mouse Regional Resource Center, UC Davis, CA." antibody: rabbit polyclonal anti sigma-1 (Ramachandran et al., 2007) PMID: 16962337

Annotated activities:
1. activity of Sigmar1 [electron microscopy, immunodetection assay: PMID 20167253]
   occurs in: postsynapse (part of spinal cord) [PMID 20167253]

Gene products: Sigmar1